# Peroxisomal ABC transporter complex PXA1-PXA2
Organism: Saccharomyces cerevisiae S288C
Complex Portal accession: CPX-1730
Also called: PXA1-PXA2; Pxa1p/Pxa2p heterodimer; Pat1-Pat2; Pat2-Pal1

Peroxisomal ABC transporter involved in transmembrane transport of long chain fatty acids, most likely in their CoA ester form, into the peroxisomal matrix prior to beta-oxidation. Very long chain acyl-CoA esters are hydrolyzed by the PXA1-PXA2 complex prior to the transport of their fatty acid portion into the peroxisomes with the CoA being released into the cytoplasm.

Gene Ontology: peroxisomal membrane (GO:0005778); long-chain fatty acid transporter activity (GO:0005324); ATP-binding cassette (ABC) transporter complex (GO:0043190); long-chain fatty acid import into peroxisome (GO:0015910); ATPase-coupled transmembrane transporter activity (GO:0042626); ATP binding (GO:0005524)

Components:
- PXA2 (Peroxisomal long-chain fatty acid import protein 1, UniProt P34230)
- PXA1 (Peroxisomal long-chain fatty acid import protein 2, UniProt P41909)

Evidence: physical interaction evidence used in manual assertion (ECO:0000353); intact:EBI-2464666
References: PMID 17039367, PMID 22493507